Regulon: LexA regulon
Species: Sinorhizobium meliloti 1021
Database: CollecTF
Regulator gene: Q92PW3

Repressed targets (10):
- SMc01183: site TGTTCTTGATTTGTTTCG at NC_003047.1:1749416-1749433, EMSA, PSSM site search, qRT-PCR [RNA], PMID 15604457; site TGTTCCATATGTGTTCCG at NC_003047.1:1749389-1749406, EMSA, PSSM site search, qRT-PCR [RNA], PMID 15604457
- SMc03967: site TGTTTTTGTTTTGTTCAC at NC_003047.1:2961334-2961351, EMSA, PSSM site search, qRT-PCR [RNA], PMID 15604457
- SMc01373: site TGTTCCGGATATGATCGA at NC_003047.1:1409078-1409095, EMSA, PSSM site search, qRT-PCR [RNA], PMID 15604457; site CGTTCAACATTTGTTCCG at NC_003047.1:1409089-1409106, EMSA, PSSM site search, qRT-PCR [RNA], PMID 15604457
- SMc03788: site TGTTCATGTTATGTTCTT at NC_003047.1:3458287-3458304, EMSA, PSSM site search, qRT-PCR [RNA], PMID 15604457
- SMc01018: site AATTCGCCTTTTGTTCGC at NC_003047.1:1544427-1544444, EMSA, PSSM site search, qRT-PCR [RNA], PMID 15604457
- SMc01102: site TGTTCTCGTTTTGATCTG at NC_003047.1:455432-455449, EMSA, PSSM site search, qRT-PCR [RNA], PMID 15604457
- SMc00866: site TGTTCTTGATTTGTTCTA at NC_003047.1:921611-921628, EMSA, PSSM site search, qRT-PCR [RNA], PMID 15604457
Operon SMa0892 to SMa0888
  - SMa0892: site GAGAACAAATACAGAACAT at NC_003037.1:495133-495151, EMSA, qRT-PCR [RNA], PMID 15458417
  - SMa0890
  - SMa0888
